Schematic representation of Hedgehog (Hh) secretory trafficking and apicobasal polarity of the Hh gradient
Perspectives on Intra- and Intercellular Trafficking of Hedgehog for Tissue Patterning. Eléanor Simon, et al. J Dev Biol. 2016 Dec;4(4):34. PMC5831803, Figure 1

Schematic representation of Hedgehog (Hh) secretory trafficking and apicobasal polarity of the Hh gradient. (A,B) Scheme of a transversal section of a wing imaginal disc to show the two proposed models of Hh gradient formation. One model proposes that apically secreted Hh contributes to short-range signaling while basolaterally secreted Hh forms the long-range gradient formation [,] (A); alternative model suggests that apical Hh fraction activates long-range signaling while Hh basal fraction contributes to short-range signaling [,] (B); (C) Hh secretory trafficking. Hh is secreted after synthesis, processing and lipid modifications in endoplasmic reticulum. The Hh apical pool is then internalized in a process in which Rab5, Dynamin and Rab8 are implicated [,,]. After this endocytic event, Hh follows the Multivesicular body (MVB) pathway to be secreted basolaterally (violet arrow) and probably travels associated to cytonemes (light blue arrow). These exovesicles (EV) most probably travel inside cytonemes [,]. Alternatively, other reports propose that the internalized Hh pool from the apical membrane is re-secreted apically (yellow arrow) involving, among others, endosomal sorting complexes required for transport (ESCRT) machinery and Vacuolar protein sorting-associated protein 4 (Vps4), and that Hh EV are formed via blebbing of the apical plasma membrane without implications of cytonemes in Hh gradient formation [,].
